Glycine biosynthesis in Amoebophilus asiaticus (strain 5a2)

Class: Amino-acid biosynthesis

Sub-pathway: glycine from L-serine
Step 1 of 1: Serine hydroxymethyltransferase, gene glyA (Aasi_0275), UniProt B3ER62, EC 2.1.2.1
  (6R)-5,10-methylene-5,6,7,8-tetrahydrofolate + glycine + H2O = (6S)-5,6,7,8-tetrahydrofolate + L-serine [RHEA:15481]
  Cofactors: pyridoxal 5'-phosphate
  Location: Cytoplasm
  Evidence for the pathway: by sequence model
